benzotriazole
Rattus norvegicus, Comparative Toxicogenomics Database, MeSH C012771

Benzotriazole results in increased expression of mRNA:
- Gsta2, Gsta3, Gstm1, Gsta5 (PMID 8951341)
